Organism: Homo sapiens
Source: CollecTRI2
Regulator class: candidate transcription cofactor
Content: signed links from curated resources and from text mining of abstracts (ExTRI2); counts in brackets are statements of an increase or a decrease

Activated targets (4):
- ACLY (ATP citrate lyase): ExTRI2 (2 up, 0 down); PMID 8999918, 35436630, 8826788
- F2R (coagulation factor II thrombin receptor): ExTRI2; PMID 9808563
- FASN (fatty acid synthase): ExTRI2 (8 up, 0 down); PMID 25472762, 8999918, 19437491, 24771867, 35436630
- SLC16A2 (solute carrier family 16 member 2): ExTRI2; PMID 34545202

Repressed targets (2):
- ACACB (acetyl-CoA carboxylase beta): ExTRI2 (0 up, 3 down); PMID 24277613
- ZEB1 (zinc finger E-box binding homeobox 1): ExTRI2; PMID 34093825

Targets with no sign in the literature, given a positive sign by the database's default rules (2):
- CXADR (CXADR cell adhesion molecule): ExTRI2; PMID 25459915
- CDKN1A (cyclin dependent kinase inhibitor 1A): ExTRI2; PMID 18299245

Regulator: THRSP (thyroid hormone responsive)
